Ortholog: acyl-[acyl-carrier-protein]-phospholipid O-acyltransferase / long-chain-fatty-acid--[acyl-carrier-protein] ligase
KEGG ortholog K05939
Symbol: aas
EC: 2.3.1.40, 6.2.1.20

Reactions catalysed:
ATP + Long-chain fatty acid + Acyl-carrier protein <=> AMP + Diphosphate + Long-chain acyl-[acyl-carrier protein] (R01406)
Acyl-[acyl-carrier protein] + 2-Acyl-sn-glycero-3-phosphoethanolamine <=> Acyl-carrier protein + Phosphatidylethanolamine (R04864)

Pathways:
Fatty acid degradation (map00071)
Glycerophospholipid metabolism (map00564)

Functional classification:
Enzymes > 2. Transferases > 2.3  Acyltransferases > 2.3.1  Transferring groups other than aminoacyl groups > 2.3.1.40  acyl-[acyl-carrier-protein]---phospholipid O-acyltransferase
Enzymes > 6. Ligases > 6.2  Forming carbon-sulfur bonds > 6.2.1  Acid-thiol ligases > 6.2.1.20  long-chain-fatty-acid---[acyl-carrier-protein] ligase

Genes in model organisms:
Escherichia coli K-12 MG1655: aas

Cross-references:
COG: COG0204 COG0318
GO: 0008779 0008922

References:
Hsu L et al. Isolation and characterization of Escherichia coli K-12 mutants lacking both 2-acyl-glycerophosphoethanolamine acyltransferase and acyl-acyl carrier protein synthetase activity. J Biol Chem 266:13783-8 (1991) PMID:1649829
Jackowski S et al. Sequence and function of the aas gene in Escherichia coli. J Biol Chem 269:2921-8 (1994) PMID:8300626
